Automatic matches of the figure's words to Caenorhabditis elegans gene names (unchecked): unc-43, tir-1, nsy-1, osm-9, ocr-2, sek-1, daf-19, atf-7, tph-1, dkf-2, pmk-1

Caption: A. DAF-19 is engaged in multiple independent signaling pathways that regulate tph-1 expression in ADF neurons. Based on the genetic interaction of DAF-19 and ATF-7 in the TIR-1 signaling pathway, we speculate that DAF-19 interacts with different cofactors at different cis-elements of the tph-1 promoter in response to different environmental cues. DAF-19 may simultaneously interact with multiple cofactors to confer additive upregulation of tph-1 in response to multiple aversive cues. B. DAF-19 regulates TIR-1 targets in response to pathogenic bacterial infection, but is not required for TIR-1 to regulate AWC neuron development. However, pathogenic bacterial infection may trigger the TIR-1-DAF-19/ATF-7 pathway via cell-specific mechanisms.
Paper: RFX Transcription Factor DAF-19 Regulates 5-HT and Innate Immune Responses to Pathogenic Bacteria in Caenorhabditis elegans . Yusu Xie, et al. PLoS Genet. 2013 Mar;9(3):e1003324. PMC3591283, F9
Pathway figure: RFX Transcription Factor DAF-19 Regulates 5-HT and Innate Immune Responses to Pathogenic Bacteria in Caenorhabditis elegans
